Therapeutic Category of Drugs in Japan (part 3 of 5)
KEGG BRITE hierarchy br08301

2 Agents affecting individual organs
      D08733 Dexamethasone and glyteer
      D08734 Dry distillation tar of defatting soybean
      D08828 Eksalb
      D10746 Esflurbiprofen and mentha oil
      D11745 Cantharidin (JAN/USAN)
  265 Antiparasitic dermatosis agents
    2651 Fatty acids
    2652 Salicylic acids for external use
      D00097 Salicylic acid (JP19/USP)
    2653 Sulfonated compounds
    2654 Tars
    2655 Imidazoles
      D00882 Miconazole nitrate (JP19/USP)
      D00282 Clotrimazole (JP19/USP/INN)
      D01480 Isoconazole nitrate (JAN)
      D00351 Ketoconazole (JP19/USP)
      D00886 Sulconazole nitrate (JAN/USP)
      D01775 Bifonazole (JP19/USAN/INN)
      D00885 Oxiconazole nitrate (JAN/USAN)
      D01980 Luliconazole (JAN/USAN/INN)
      D01620 Neticonazole hydrochloride (JAN)
      D01092 Lanoconazole (JP19/INN)
    2656 Antibiotics for parasitic dermatoses
    2659 Others
      D02219 Terbinafine hydrochloride (JP19/USP)
      D01720 Amorolfine hydrochloride (JAN)
      D00381 Tolnaftate (JP19/USP/INN)
      D01093 Butenafine hydrochloride (JP19/USAN)
      D01550 Liranaftate (JAN/INN)
      D00024 Sulfur, precipitated (USP); Sulfur, sublimed (USP); Sulfur (JP19)
  266 Emollients
    2661 Organic acids
      D00097 Salicylic acid (JP19/USP)
      D00010 Acetic acid, glacial (USP); Acetic acid (JP19/NF); Glacial acetic acid (JP19)
    2662 Alkaline agents
      D04809 Glycerin and potash solution (JP19)
      D04810 Potash soap (JP19)
    2663 Metallic agents
    2669 Others
      D00023 Urea (JP19/USP)
      D04811 Sulfur and camphor (JP19)
  267 Hair remedies
    2671 Para-phenylenediamines
    2672 Sulfur compounds
    2679 Others
      D02724 Bimatoprost (JAN/USAN/INN)
      D01175 Carpronium chloride (JAN/INN)
      D09752 Carpronium chloride hydrate (JAN)
  268 Bath preparations
    2681 Sulfur preparations
    2682 Alkaline preparations
    2683 Crude drug preparations
    2689 Others
  269 Miscellaneous
    2691 Vitamins for external use
      D01125 Calcipotriene (USP); Calcipotriol (JAN)
      D01472 Tacalcitol hydrate (JP19)
      D01098 Maxacalcitol (JAN/USAN/INN)
    2692 Hormones for external use
    2699 Others
      D00409 Metronidazole (JP19/USP/INN)
      D01238 Bucladesine sodium (JAN)
      D02705 Alprostadil alfadex (JP19)
      D03283 Cadexomer iodine (USAN)
      D03362 Trafermin (USAN/INN); Trafermin (genetical recombination) (JAN)
      D12495 Anacaulase
      D00139 Methoxsalen (JP19/USP)
      D11365 Tapinarof (JAN/USAN)
      D10534 Calcipotriene and betamethasone dipropionate
      D00108 Iodine (JP19/USP)
      D01516 Tretinoin tocoferil (JAN)
      D01112 Adapalene (JAN/USP/INN)
      D10792 Adapalene and benzoyl peroxide
      D03093 Benzoyl peroxide (JAN/USP)
      D10602 Clindamycin phosphate and benzoyl peroxide
      D00592 Dapsone (USP); Diaphenylsulfone (JAN)
      D00107 Tacrolimus (USP/INN); Tacrolimus hydrate (JP19)
      D11046 Delgocitinib (JAN/USAN/INN)
      D00221 Acetylcysteine (JP19/USP/INN)
      D04812 Sucrose and povidone iodine
      D10788 Maxacalcitol and betamethasone butyrate propionate
      D11314 Difamilast (JAN/USAN)
27 Dental preparations
  271 Local anesthetics
    2710 Local anesthetics
      D00552 Benzocaine (USP/INN); Ethyl aminobenzoate (JP19)
      D04816 Ethyl aminobenzoate, tetracaine hydrochloride, dibucaine hydrochloride and homosulfamine
      D00738 Mepivacaine hydrochloride (JP19/USP)
      D11290 Articaine hydrochloride and epinephrine
      D04052 Epinephrine and lidocaine hydrochloride
      D04813 Lidocaine hydrochloride and epinephrine bitartrate
      D04814 Ethyl aminobenzoate and p-butylaminobenzoyldiethylaminoethyl hydrochloride
      D04817 Propitocaine hydrochloride and felypressin
  272 Pulp devitalizing agents
    2720 Pulp devitalizing agents
  273 Analgesics and sedatives
    2730 Analgesics and sedatives
      D00033 Phenol (JP19/USP); Liquefied phenol (JP19); Phenol for disinfection (JP19)
      D01711 Sodium hypochlorite (JAN/USP)
      D00017 Formaldehyde (USP); Formalin (JP19)
      D00117 Guaiacol (JAN)
      D04840 Dental phenol with camphor (JP19)
      D04842 Formalin and cresol
      D04844 Paraformaldehyde and dibucaine hydrochloride
      D04846 Formalin and guaiacol
      D04847 Guaiacol and parachlorophenol
      D04880 Dental iodine glycerin (JP19)
  274 Pulp mummifying agents
    2740 Pulp mummifying agents
  275 Pulp capping agents
    2750 Pulp capping agents
      D04856 Sulfathiazole, diethylaminoethyl p-butylaminobenzoate hydrochloride, iodoform and calcium hydroxide
      D04857 Zinc oxide and eugenol
  276 Antibiotics
    2760 Antibiotics
      D01618 Neomycin sulfate (USP); Fradiomycin sulfate (JP19)
      D00850 Minocycline hydrochloride (JP19/USP)
      D01596 Oxytetracycline hydrochloride (JP19/USP)
      D04865 Tetracycline hydrochloride and Epidihydrocholesterin
  279 Miscellaneous
    2790 Miscellaneous
      D00943 Sodium fluoride (JAN/USP)
      D03362 Trafermin (USAN/INN); Trafermin (genetical recombination) (JAN)
      D00108 Iodine (JP19/USP)
      D01140 Benzethonium chloride (JP19/USP/INN)
      D01910 Iodoform (JP19/USP)
      D01502 Silver diammine fluoride (JAN)
      D04412 Compound iodine glycerin (JP19)
      D04873 Zinc oxide and clove oil
      D04875 Zinc sulfate, iodine, sodium iodine and glycerin
      D04879 Hydrocortisone acetate, hinokitiol and ethyl aminobenzoate
      D04881 Aluminum chloride, cetylpyridinium chloride and Lidocaine
29 Other agents affecting individual organs
  290 Other agents affecting individual organs
    2900 Other agents affecting individual organs
      D00483 Propranolol hydrochloride (JP19/USP)
      D01035 Cepharanthine (JAN)

3 Agents affecting metabolism
31 Vitamins
  311 Vitamins A and D preparations
    3111 Synthetic vitamin A preparations
      D00164 Retinol palmitate (JP19)
      D06543 Vitamin A (USP)
      D00069 Vitamin A oil (JP19)
    3112 Synthetic vitamin D preparations
      D01518 Alfacalcidol (JAN/INN)
      D00129 Calcitriol (JAN/USP/INN)
      D01098 Maxacalcitol (JAN/USAN/INN)
      D01662 Falecalcitriol (JAN/INN)
      D07578 Eldecalcitol (JAN/INN)
    3113 Liver oils (including vitamin A oil)
    3119 Others
      D00316 Etretinate (JAN/USAN/INN)
  312 Vitamin B1 preparations
    3121 Vitamin B1 preparations
      D02094 Thiamine hydrochloride (USP); Thiamine chloride hydrochloride (JP19)
    3122 Vitamin B1 derivatives
      D01255 Benfotiamine (JAN/INN)
      D01284 Bisbentiamine (JAN/INN)
      D03286 Prosultiamine (JAN/INN)
      D03292 Cetotiamine hydrochloride hydrate (JP19)
      D03299 Thiamine disulfide (JAN)
      D03319 Fursultiamine (JAN/INN)
      D03321 Fursultiamine hydrochloride (JP19)
    3123 Cocarboxylases
    3129 Others
  313 Vitamin B preparations
    3131 Vitamin B2 preparations
      D01622 Riboflavin sodium phosphate (JP19)
      D01913 Riboflavin butyrate (JP19)
    3132 Nicotinic acids
      D00036 Niacinamide (USP); Nicotinamide (JP19/INN)
    3133 Pantothenic acids
      D00193 Dexpanthenol (USP/INN); Panthenol (JAN)
      D01234 Pantethine (JP19)
    3134 Vitamin B6 preparations
      D02179 Pyridoxine hydrochloride (JP19/USP)
      D00006 Pyridoxal phosphate hydrate (JP19)
    3135 Folic acids
      D00070 Folic acid (JP19/USP/INN)
    3136 Vitamin B12 preparations
      D00166 Cyanocobalamin (JP19/USP/INN)
      D02707 Hydroxocobalamin acetate (JP19)
      D00042 Cobamamide (JAN/INN)
      D03246 Mecobalamin (JP19/USAN)
    3137 Vitamin B complex preparations
    3139 Others
  314 Vitamin C preparations
    3140 Vitamin C preparations
      D00018 Ascorbic acid (JP19/USP/INN)
      D08739 L-Cysteine and ascorbic acid
  315 Vitamin E preparations
    3150 Vitamin E preparations
      D01735 Tocopherol acetate (JP19)
  316 Vitamin K preparations
    3160 Vitamin K preparations
      D00148 Phytonadione (JP19/USP); Phytomenadione (INN)
      D00100 Menatetrenone (JP19/INN)
  317 Multivitamin preparations
    3171 Vitamins A, D, and B mixtures
    3172 Vitamins B and C mixtures
      D04899 Thiamine chloride hydrochloride, riboflavin sodium phosphate and ascorbic acid
    3179 Others
      D04909 Ascorbic acid and calcium pantothenate (JP19)
      D04901 Thiamine disulfide, pyridoxine hydrochloride and cyanocobalamin
      D04904 Thiamine disulfide, pyridoxine hydrochloride and hydroxocobalamin acetate
      D04911 Benfotiamine, pyridoxine hydrochloride and cyanocobalamin
      D04913 Thiamine chloride hydrochloride, pyridoxine hydrochloride and cyanocobalamin
      D04917 Octotiamine, riboflavin, pyridoxine hydrochloride and cyanocobalamin
      D04919 Pyridoxal phosphate, fursultiamine hydrochloride, riboflavin and hydroxocobalamin acetate
      D04935 Thiamine disulfide phosphate, pyridoxine hydrochloride and cyanocobalamin
      D04937 Riboflavin and pyridoxine hydrochloride
      D07851 Ascorbic acid, thiamine chloride hydrochloride, pyridoxine hydrochloride, riboflavin sodium phosphate, nicotinamide and panthenol
      D08829 Hydroxocobalamin acetate, pyridoxal phosphate hydrate, fursultiamine hydrochloride and riboflavin
      D08830 Retinol palmitate, thiamine nitrate, riboflavin, pyridoxine hydrochloride, cyanocobalamin, ascorbic acid, ergocalciferol, tocopherol acetate, calcium pantothenate, nicotinamide and folic acid
  319 Miscellaneous vitamins
    3190 Miscellaneous vitamins
      D00029 Biotin (JP19/USP/INN)
32 Nutrients, tonics
  321 Calcium preparations
    3211 Calcium lactates
      D02254 Calcium lactate hydrate (JP19)
    3212 Calcium glycerophosphates
    3213 Calcium gluconates
      D05463 Calcium gluconate hydrate (JP19)
    3214 Calcium organic acids
      D01598 Calcium L-aspartate hydrate (JAN)
    3215 Calcium halides
      D02256 Calcium chloride (USP); Calcium chloride hydrate (JP19)
    3216 Calcium phosphates
      D00937 Calcium phosphate, dihydrate, dibasic (USP); Dibasic calcium phosphate hydrate (JP19)
    3219 Others
      D12590 Calcium carbonate, cholecalciferol and magnesium carbonate
  322 Mineral preparations
    3221 Iodine compounds
      D01016 Potassium iodide (JP19/USP)
      D04944 Iodolecithine (JAN)
    3222 Iron compounds
      D04172 Ferrous sulfate, dried (USP)
      D03275 Sodium ferrous citrate (JAN)
      D04616 Iron sucrose (USP)
      D04946 Ferric pyrophosphate, soluble (JAN)
      D08920 Ferric carboxymaltose (JAN/USAN/INN)
      D11808 Ferric derisomaltose (JAN/USAN)
    3223 Copper and cobalt compounds
    3229 Others
      D02060 Potassium chloride (JP19/USP)
      D01298 Potassium gluconate (JAN/USP)
      D10530 Sodium selenite (JAN)
      D01154 Potassium acetate (JAN/USP)
      D04948 Potassium L-aspartate (JAN)
      D04952 Potassium aspartate and magnesium aspartate (JAN/USAN)
      D04956 Ferric chloride, manganese chloride, zinc sulfate, cupric sulfate and potassium iodide
      D08815 Monobasic sodium phosphate monohydrate and dibasic sodium phosphate anhydrous
      D12440 Zinc histidine hydrate (JAN)
  323 Saccharide preparations
    3231 Glucoses
      D00009 Glucose (JP19); Purified glucose (JP19)
    3232 Fructoses
      D00114 Fructose (JP19/USP)
    3233 Maltoses
      D05373 Maltose hydrate (JP19)
    3234 Xylitols
      D00061 Xylitol (JP19/NF)
    3239 Others
      D04271 D-Mannitol and D-sorbitol
  324 Organic acid preparations
    3241 Citrates
    3242 Succinates
    3243 Tartrates
    3249 Others
  325 Protein and amino acid preparations
    3251 Amino acids
    3252 Sulfur-containing amino acids
    3253 Amino acids mixtures
      D04958 L-Isoleucine, L-leucine and L-valine (JP19)
    3259 Others
      D08252 Placenta hydrolysate
      D08823 Placenta extract
      D12136 L-Lysine hydrochlroide and L-arginine hydrochloride
  326 Organotherapeutics
    3261 Blood agents for oral use
    3262 Hepatic agents
    3269 Others
  327 Pediatric agents
    3271 Rice gruel powder
    3272 Malt extracts
      D04960 Malt extract (JAN)
    3273 Nourishing sugar
    3274 Casein calcium
    3275 Dairy product powder
    3279 Others
      D08831 Special powdered milk
  329 Miscellaneous
    3291 Alcoholic internal medicines
      D04961 Wine (JP19)
    3292 Ginseng and Rehmannia root
    3293 Royal jelly
    3299 Others
      D04962 Soybean oil (JP19/USP)
33 Blood and body fluid agents
  331 Blood substitutes
    3311 Physiological salines
      D02056 Sodium chloride (JP19/USP)
      D05352 Isotonic sodium chloride solution (JP19)
    3312 Dextrans
    3313 Fat colloid
    3319 Others
      D02060 Potassium chloride (JP19/USP)
      D02056 Sodium chloride (JP19/USP)
      D03335 Hetastarch (USAN); Hydroxyethyl starch (USAN); Hydroxyethylated starch (JAN)
      D01139 Ammonium chloride (JAN/USP)
      D02183 Sodium lactate (JAN/USP)
      D02403 Potassium phosphate, dibasic (JAN/USP)
      D04963 Dextran 40 and glucose
      D05329 Ringer's injection (USP); Ringer's solution (JP19)
  332 Hemostatics
    3321 Carbazochromes
      D01525 Carbazochrome sodium sulfonate hydrate (JP19)
    3322 Gelatins
      D00115 Gelatin (JP19/NF)
    3323 Hemostatics for organs
      D00090 Thrombin (JP19/USP/INN)
    3324 Iron chlorides
    3325 Celluloses
    3326 Alginic acids
      D03336 Sodium alginate (JAN/NF)
    3327 Antiplasmins
      D01136 Tranexamic acid (JP19/USP/INN)
    3329 Others
      D02276 Ethanolamine oleate (USAN); Monoethanolamine oleate (JAN)
      D01993 Polidocanol (JAN)
      D03331 Hemocoagulase (JAN)
      D04968 Yellow beewax (JP19); Wax, Yellow (NF)
      D08740 Yellow beewax, almond oil and salicylic acid
  333 Anticoagulants
    3331 Sodium citrates for transfusion
      D01781 Sodium citrate hydrate (JP19)
    3332 Dicumarols
      D01280 Warfarin potassium (JP19)
    3333 Phenyl indandiones
    3334 Heparins
      D04427 Heparin calcium (JP19); Nadroparin calcium (INN)
      D02112 Heparin sodium (JP19/USP/INN); Parnaparin sodium (INN)
      D03353 Dalteparin sodium (JAN/USP/INN)
      D04977 Parnaparin sodium (JP19)
    3339 Others
      D03674 Enoxaparin sodium (JAN/USP/INN)
      D07082 Dabigatran etexilate mesylate (USAN); Dabigatran etexilate methanesulfonate (JAN)
      D07086 Rivaroxaban (JAN/USAN/INN)
      D03213 Apixaban (JAN/USAN/INN)
      D09546 Edoxaban tosilate hydrate (JAN)
      D01844 Fondaparinux sodium (JAN/USP/INN)
      D04799 Heparinoid (JAN)
      D04978 Sodium citrate hydrate, citric acid hydrate and glucose
      D06410 Thrombomodulin alfa (USAN/INN); Thrombomodulin alfa (genetical recombination) (JAN)
      D08741 Adenine, sodium citrate hydrate, citric acid hydrate, glucose and potassium phosphate, monobasic
      D08744 ACD-A solution and MAP solution
      D08745 CPD solution and MAP solution
  339 Miscellaneous
    3391 Protamines
      D02224 Protamine sulfate (JP19/USP/INN)
    3399 Others
      D00109 Aspirin (JP19/USP); Aspalon (JAN)
      D00769 Clopidogrel bisulfate (USP); Clopidogrel sulfate (JP19); Clopidogrel sulfate tablets (JP19)
      D01028 Ticlopidine hydrochloride (JP19/USP)
      D01551 Beraprost sodium (JP19/USAN)
      D05597 Prasugrel hydrochloride (JAN/USAN)
      D01896 Cilostazol (JP19/USP/INN)
      D09017 Ticagrelor (JAN/USAN/INN)
      D10513 Clopidogrel sulfate and aspirin
      D10527 Acetylsalicylic acid and lansoprazole
      D12835 Apadamtase alfa and cinaxadamtase alfa
      D11160 Caplacizumab (USAN/INN); Caplacizumab (genetical recombination) (JAN)
      D10476 Lusutrombopag (JAN/USAN/INN)
      D10307 Avatrombopag maleate (JAN/USAN)
      D11701 Luspatercept (USAN/INN); Luspatercept (genetical recombination) (JAN)
      D03235 Filgrastim (USP/INN); Filgrastim (genetical recombination) (JP19); Filgrastim (genetical recombination) [Filgrastim biosimilar 1] (JAN); Filgrastim (genetical recombination) [Filgrastim biosimilar 2] (JAN); Filgrastim (genetical recombination) [Filgrastim biosimilar 3] (JAN)
      D03247 Lenograstim (USAN/INN); Lenograstim (genetical recombination) (JP19)
      D06889 Pegfilgrastim (USAN/INN); Pegfilgrastim (genetical recombination) (JAN); Pegfilgrastim (genetical recombination) [Pegfilgrastim biosimilar 1] (JAN)
      D08971 Plerixafor (JAN/USAN/INN)
      D03960 Aspirin and dialuminate
      D10741 Idarucizumab (USAN/INN); Idarucizumab (genetical recombination) (JAN)
      D11029 Andexanet alfa (USAN/INN); Andexanet alfa (genetical recombination) (JAN)
      D01624 Sarpogrelate hydrochloride (JP19)
      D01892 Icosapent ethyl (USAN); Ethyl icosapentate (JP19)
      D04981 Tromethamol, sodium chloride and potassium chloride
      D08746 Hot water extract of Mycobacterium tuberculosis
      D11804 Aspirin and vonoprazan
34 Dialysis agents
  341 Kidney dialysis agents
    3410 Kidney dialysis agents
      D01203 Sodium bicarbonate (JP19/USP)
  342 Peritoneal dialysis agents
    3420 Peritoneal dialysis agents
  349 Miscellaneous
    3490 Miscellaneous
39 Other agents affecting metabolism
  391 Liver disease agents
    3911 Methionines
    3912 Cholines
    3913 Inositols
    3914 Thioctic acids
    3915 Orotic acids
    3916 Glucuronic acids
    3919 Others
      D10952 Maralixibat chloride (JAN/USAN/INN)
      D13092 Odevixibat hydrate (JAN)
      D04267 Polyenephosphatidyl choline (JAN)
      D07423 Defibrotide sodium (JAN/USAN)
      D01430 Tiopronin (JAN/INN)
      D00047 Taurine (JP19/USP/INN); Aminoethylsulfonic acid (JAN)
      D01626 Propagermanium (JAN)
      D01816 Diisopropylamine dichloroacetate (JAN)
      D04990 Monoammonium glycyrrhizinate, glycine and L-cysteine hydrochloride
      D04993 Monoammonium glycyrrhizinate, glycine and DL-methionine
  392 Antidotes
    3921 EDTAs
      D03943 Edetate calcium disodium (USP); Calcium sodium edetate hydrate (JP19); Sodium calcium edetate (INN)
    3922 Glutathiones
      D00014 Glutathione (JP19)
    3923 Mercaptoacetates
      D00167 Dimercaprol (JP19/USP/INN)
    3924 Taurines
    3925 Sodium thiosulfates
      D01091 Sodium thiosulfate (USP); Sodium thiosulfate hydrate (JP19)
    3929 Others
      D10468 Cysteamine bitartrate (JAN)
      D06408 Zinc acetate (USP); Zinc acetate hydrate (JAN)
      D00736 Trientine hydrochloride (JP19/USP)
      D01203 Sodium bicarbonate (JP19/USP)
      D02690 Cholestyramine resin (USP); Colestyramine (JAN/INN)
      D00496 Penicillamine (JAN/USP/INN)
      D00221 Acetylcysteine (JP19/USP/INN)
      D01459 Mesna (JAN/USP/INN)
      D01572 Pralidoxime iodide (JAN/USAN)
      D10537 Methylthioninium chloride hydrate (JAN)
      D00517 Amyl nitrite (JP19/USP)
      D00707 Fomepizole (JAN/USAN/INN)
      D05940 Sugammadex sodium (JAN/USAN)
      D01186 Deferoxamine mesylate (USP); Deferoxamine mesilate (JP19)
      D03669 Deferasirox (JAN/USAN/INN)
      D03730 Dexrazoxane (JAN/USAN/INN)
      D01211 Leucovorin calcium (USP); Calcium folinate (JP19)
      D11555 Calcium levofolinate hydrate (JP19)
      D10260 Glucarpidase (INN); Glucarpidase (genetical recombination) (JAN)
      D05419 Pentetate calcium trisodium (JAN/USAN); Calcium trisodium pentetate (INN)
      D08749 Hydroxocobalamin and isotonic sodium chloride solution
      D08750 Spherical carbonaceous adsorbent
      D09736 Iron (III) hexacyanoferrate (II)
      D09762 Pentetate zinc trisodium (JAN)
  393 Habitual intoxication agents
    3931 Silver compounds
    3932 Cyanamides
      D00123 Cyanamide (JP19)
    3939 Others
      D00131 Disulfiram (JP19/USP/INN)
  394 Gout preparations
    3941 Colchicines
      D00570 Colchicine (JP19/USP)
    3942 Probenecids
      D00475 Probenecid (JP19/USP/INN)
    3943 Allopurinols
      D00224 Allopurinol (JP19/USP/INN)
    3949 Others
      D01206 Febuxostat (JP19/USAN/INN)
      D11081 Febuxostat hydrate (JAN)
      D01056 Benzbromarone (JP19/USAN/INN)
      D11071 Dotinurad (JAN/INN)
      D05624 Potassium citrate and sodium citrate hydrate
      D09786 Topiroxostat (JAN/INN)
  395 Enzyme preparations
    3951 Trypsins
    3952 Streptokinases
    3953 Hyaluronidases
    3954 Urokinases
      D03341 Urokinase (JP19/USAN/INN)
    3959 Others
      D03020 Imiglucerase (USAN/INN); Imiglucerase (genetical recombination) (JAN)
      D02784 Agalsidase alfa (USAN/INN); Agalsidase alfa (genetical recombination) (JAN)
      D03228 Agalsidase beta (INN); Agalsidase beta (genetical recombination) (JAN); Agalsidase beta (genetical recombination) [Agalsidase beta biosimilar 1] (JAN)
      D04670 Laronidase (USAN); Laronidase (genetical recombination) (JAN)
      D03207 Alglucosidase alfa (USAN/INN); Alglucosidase alfa (genetical recombination) (JAN)
      D06565 Galsulfase (USAN/INN); Galsulfase (genetical recombination) (JAN)
      D04499 Idursulfase (USAN/INN); Idursulfase (genetical recombination) (JAN)
      D09029 Velaglucerase alfa (USAN); Velaglucerase alfa (genetical recombination) (JAN)
      D10333 Elosulfase alfa (USAN); Elosulfase alfa (genetical recombination) (JAN)
      D10595 Asfotase alfa (USAN/INN); Asfotase alfa (genetical recombination) (JAN)
      D10377 Sebelipase alfa (USAN); Sebelipase alfa (genetical recombination) (JAN)
      D11025 Idursulfase beta (INN); Idursulfase beta (genetical recombination) (JAN)
      D10813 Cerliponase alfa (USAN/INN); Cerliponase alfa (genetical recombination) (JAN)
      D11004 Vestronidase alfa (USAN/INN); Vestronidase alfa (genetical recombination) (JAN)
      D11744 Avalglucosidase alfa (USAN/INN); Avalglucosidase alfa (genetical recombination) (JAN)
      D11798 Cipaglucosidase alfa (USAN); Cipaglucosidase alfa (genetical recombination) (JAN)
      D10820 Olipudase alfa (USAN/INN); Olipudase alfa (genetical recombination) (JAN)
      D11812 Pabinafusp alfa (genetical recombination) (JAN); Pabinafusp alfa (INN)
      D02837 Alteplase (USP/INN); Alteplase (genetical recombination) (JAN)
      D03352 Batroxobin (JAN/INN)
      D03162 Bromelains (USAN/INN); Bromelain (JAN)
      D11017 Elapegademase (USAN/INN); Elapegademase (genetical recombination) (JAN)
      D05704 Rasburicase (USAN/INN); Rasburicase (genetical recombination) (JAN)
      D05412 Monteplase (INN); Monteplase (genetical recombination) (JAN)
  396 Antidiabetic agents
    3961 Sulfonylureas
      D00336 Glyburide (USP); Glibenclamide (JP19/INN)
      D01599 Gliclazide (JP19/INN)
      D00593 Glimepiride (JP19/USP/INN)
      D00219 Acetohexamide (JP19/USP/INN)
      D01799 Glyclopyramide (JAN/INN)
    3962 Biguanides
      D00944 Metformin hydrochloride (JP19/USP)
      D02206 Buformin hydrochloride (JP19)
    3969 Others
      D11034 Insulin glargine and lixisenatide
      D11567 Insulin degludec and liraglutide
      D13245 Insulin icodec (genetical recombination) and semaglutide (genetical recombination)
      D09744 Pioglitazone hydrochloride and metformin hydrochloride (JP19)
      D09848 Pioglitazone hydrochloride and glimepiride tablets (JP19)
      D10743 Vildagliptin and metformin hydrochloride
      D10159 Alogliptin benzoate and pioglitazone hydrochloride
      D10253 Alogliptin benzoate and metformin hydrochloride
      D10588 Empagliflozin and linagliptin
      D00216 Acarbose (JAN/USAN/INN)
      D00625 Miglitol (JP19/USAN/INN)
      D01665 Voglibose (JP19/USAN/INN)
      D00945 Pioglitazone hydrochloride (JP19/USP)
      D06645 Sitagliptin phosphate (USAN); Sitagliptin phosphate hydrate (JP19)
      D07080 Vildagliptin (JAN/USAN/INN)
      D09753 Saxagliptin hydrate (JAN)
      D06553 Alogliptin benzoate (JAN/USAN)
      D09566 Linagliptin (JAN/USAN/INN)
      D09756 Teneligliptin hydrobromide hydrate (JAN)
      D08897 Dapagliflozin (JAN/USAN/INN)
      D09763 Dapagliflozin propanediol (USAN); Dapagliflozin propylene glycolate hydrate (JP19)
      D09592 Canagliflozin (USAN/INN); Canagliflozin hydrate (JAN)
      D10459 Empagliflozin (JAN/USAN/INN)
      D10200 Ipragliflozin L-proline (JAN)
      D10195 Luseogliflozin hydrate (JAN)
      D00594 Repaglinide (JAN/USP/INN)
      D01111 Nateglinide (JP19/USP/INN)
      D01854 Mitiglinide calcium hydrate (JP19)
      D11807 Imeglimin hydrochloride (JAN)
      D09780 Anagliptin (JAN/INN)
      D09978 Tofogliflozin (USAN); Tofogliflozin hydrate (JAN)
      D10160 Mitiglinide calcium hydrate and voglibose
      D10179 Trelagliptin succinate (JAN/USAN)
      D10317 Omarigliptin (JAN/USAN/INN)
      D10897 Teneligliptin and canagliflozin
      D11064 Sitagliptin and ipragliflozin
      D11109 Anagliptin and Metformin hydrochloride
  397 Metabolic disease preparations & combinations
    3971 Hormone and vitamin mixtures
    3972 Liver disease agent and vitamin mixtures
    3973 Hormone, liver disease agent, and vitamin mixtures
    3979 Others
  399 Miscellaneous
    3991 Chondroitins
      D04078 Chondroitin sulfate sodium (JAN)
    3992 Adenosines
      D02300 Adenosine triphosphate disodium hydrate (JAN)
    3993 Prolactins
    3999 Others
      D00163 Chenodiol (USAN); Chenodeoxycholic acid (JP19/INN)
      D10699 Cholic acid (JAN/USAN)
      D02397 Arginine glutamate (USAN)
      D00352 Lactulose (JP19/USP/INN)
      D02039 Lactitol hydrate (JAN)
      D09763 Dapagliflozin propanediol (USAN); Dapagliflozin propylene glycolate hydrate (JP19)
      D10459 Empagliflozin (JAN/USAN/INN)
      D02176 Levocarnitine (JAN/USP/INN)
      D07130 Carglumic acid (JAN/USAN/INN)
      D07523 Betaine (JAN)
      D11077 Pegvaliase (INN); Pegvaliase (genetical recombination) (JAN)
      D00086 Thioctic acid (JAN)
      D05868 Sodium phenylbutyrate (JAN/USP)
      D05177 Nitisinone (JAN/USAN/INN)
      D05032 Miglustat (JAN/USAN/INN)
      D01798 Sapropterin dihydrochloride (USAN); Sapropterin hydrochloride (JAN)
      D10127 Glycerol phenylbutyrate (JAN/USAN)
      D09894 Eliglustat tartrate (JAN/USAN)
      D05031 Migalastat hydrochloride (JAN/USAN)
      D11708 Givosiran sodium (JAN)
      D11465 Triheptanoin (JAN/USAN)
      D04768 Lonafarnib (JAN/USAN/INN)
      D12286 Sepiapterin (JAN/USAN/INN)
      D01766 Camostat mesilate (JP19)
      D05183 Ulinastatin (JP19)
      D08990 Romiplostim (USAN/INN); Romiplostim (genetical recombination) (JAN)
      D03978 Eltrombopag olamine (JAN/USAN)
      D09348 Fostamatinib disodium (USAN); Fostamatinib sodium hydrate (JAN)
      D03231 Epoetin alfa (USAN/INN); Epoetin kappa (INN); Epoetin alfa (genetical recombination) (JP19); Epoetin kappa (genetical recombination) [Epoetin alfa biosimilar 1] (JAN)
      D03232 Epoetin beta (USAN/INN); Epoetin beta (genetical recombination) (JP19)
      D03651 Darbepoetin alfa (USAN/INN); Darbepoetin alfa (genetical recombination) (JAN); Darbepoetin alfa (genetical recombination) [Darbepoetin alfa biosimilar 1] (JAN); Darbepoetin alfa (genetical recombination) [Darbepoetin alfa biosimilar 2] (JAN); Darbepoetin alfa (genetical recombination) [Darbepoetin alfa biosimilar 3] (JAN)
      D09998 Epoetin beta pegol (genetical recombination) (JAN)
      D10593 Roxadustat (JAN/USAN/INN)
      D10874 Daprodustat (JAN/USAN/INN)
      D11078 Vadadustat (JAN/USAN/INN)
      D11273 Molidustat sodium (JAN/USAN)
      D01126 Arginine hydrochloride (USP); L-Arginine hydrochloride (JP19)
      D00294 Diazoxide (JAN/USP/INN)
      D03354 Hyaluronate sodium (USAN); Purified sodium hyaluronate (JP19); Sodium hyaluronate (JAN)
      D00107 Tacrolimus (USP/INN); Tacrolimus hydrate (JP19)
      D09960 Ruxolitinib phosphate (JAN/USAN)
      D02217 Raloxifene hydrochloride (JAN/USP)
      D10606 Raloxifene hydrochloride hydrate (JAN)
      D03062 Bazedoxifene acetate (JAN/USAN)
      D03287 Elcatonin (JP19/INN)
      D03505 Cinacalcet hydrochloride (JAN/USAN)
      D10677 Etelcalcetide hydrochloride (JAN/USAN); Velcalcetide hydrochloride (USAN)
      D11063 Evocalcet (JAN/INN)
      D00142 Methotrexate (JP19/USP/INN)
      D02714 Everolimus (JAN/USAN/INN)
      D10396 Nintedanib esylate (USAN); Nintedanib ethanesulfonate (JAN)
      D04318 Glatiramer acetate (JAN/USAN)
      D11159 Leniolisib phosphate (JAN/USAN)
      D00752 Mycophenolate mofetil (JAN/USP)
      D01566 Gusperimus trihydrochloride (USAN); Gusperimus hydrochloride (JAN)
      D03203 Abatacept (USAN/INN); Abatacept (genetical recombination) (JAN)
      D08860 Apremilast (JAN/USAN)
      D11816 Belumosudil mesylate (USAN); Belumosudil mesilate (JAN)
      D12975 Nerandomilast (JAN/USAN/INN)
      D00742 Etanercept (USAN/INN); Etanercept (genetical recombination) (JAN); Etanercept (genetical recombination) [Etanercept biosimilar 1] (JAN); Etanercept (genetical recombination) [Etanercept biosimilar 2] (JAN)
      D02597 Adalimumab (USAN/INN); Adalimumab (genetical recombination) (JAN); Adalimumab (genetical recombination) [Adalimumab biosimilar 1] (JAN); Adalimumab (genetical recombination) [Adalimumab biosimilar 2] (JAN); Adalimumab (genetical recombination) [Adalimumab biosimilar 3] (JAN); Adalimumab (genetical recombination) [Adalimumab biosimilar 4] (JAN)
      D03441 Certolizumab pegol (USAN/INN); Certolizumab pegol (genetical recombination) (JAN)
      D04358 Golimumab (USAN/INN); Golimumab (genetical recombination) (JAN); Golimumab (genetical recombination) [Golimumab biosimilar 1] (JAN)
      D09214 Ustekinumab (USAN/INN); Ustekinumab (genetical recombination) (JAN); Ustekinumab (genetical recombination) [Ustekinumab biosimilar 1] (JAN); Ustekinumab (genetical recombination) [Ustekinumab biosimilar 2] (JAN); Ustekinumab (genetical recombination) [Ustekinumab biosimilar 3] (JAN); Ustekinumab (genetical recombination) [Ustekinumab biosimilar 4] (JAN)
      D09315 Canakinumab (USAN/INN); Canakinumab (genetical recombination) (JAN)
      D09967 Secukinumab (USAN/INN); Secukinumab (genetical recombination) (JAN)
      D10061 Brodalumab (USAN); Brodalumab (genetical recombination) (JAN)
      D10071 Ixekizumab (USAN); Ixekizumab (genetical recombination) (JAN)
      D10161 Sarilumab (USAN); Sarilumab (genetical receombination) (JAN)
      D10438 Guselkumab (USAN/INN); Guselkumab (genetical recombination) (JAN)
      D10400 Tildrakizumab (USAN); Tildrakizumab (genetical recombination) (JAN)
      D11052 Risankizumab (USAN/INN); Risankizumab (genetical recombination) (JAN)
      D11550 Bimekizumab (USAN/INN); Bimekizumab (genetical recombination) (JAN)
      D12066 Spesolimab (USAN/INN); Spesolimab (genetical recombination) (JAN)
      D00184 Cyclosporine (USP); Ciclosporin (JP19)
      D09033 Voclosporin (JAN/USAN/INN)
      D04187 Fingolimod hydrochloride (JAN/USAN)
      D11072 Siponimod fumarate (USAN); Siponimod fumaric acid (JAN)
      D09783 Tofacitinib citrate (JAN/USAN)
      D10308 Baricitinib (JAN/USAN/INN)
      D11048 Upadacitinib hydrate (JAN)
      D11106 Filgotinib maleate (JAN/USAN)
      D10721 Peficitinib hydrobromide (JAN/USAN)
      D11817 Deucravacitinib (JAN/USAN)
      D11970 Ritlecitinib tosylate (USAN); Ritlecitinib tosilate (JAN)
      D03068 Belimumab (USAN); Belimumab (genetical recombination) (JAN)
      D11082 Anifrolumab (USAN); Anifrolumab (genetical recombination) (JAN)
      D11613 Pegcetacoplan (JAN/USAN/INN)
      D11093 Avacopan (JAN/USAN/INN)
      D12356 Zilucoplan sodium (JAN)
      D12252 Iptacopan hydrochloride (USAN); Iptacopan hydrochloride hydrate (JAN)
      D11641 Danicopan (JAN/USAN/INN)
      D00749 Leflunomide (JAN/USP/INN)
      D00238 Azathioprine (JP19/USP/INN)
      D01583 Pirfenidone (JAN/USAN/INN)
      D00314 Etidronate disodium (JP19/USP)
      D00941 Pamidronate disodium (USP); Pamidronate disodium hydrate (JAN)
      D00939 Alendronate sodium (USP); Alendronate sodium hydrate (JP19)
      D04486 Ibandronate sodium (USAN); Ibandronate sodium hydrate (JAN)
      D03234 Sodium risedronate hydrate (JP19)
      D01968 Zoledronic acid (USAN); Zoledronic acid hydrate (JAN)
      D03684 Denosumab (USAN); Denosumab (genetical recombination) (JAN); Denosumab (genetical recombination) [Denosumab biosimilar 1] (JAN)
      D10913 Burosumab (USAN/INN); Burosumab (genetical recombination) (JAN)
      D10156 Romosozumab (USAN); Romosozumab (genetical recombination) (JAN)
      D11190 Vosoritide (USAN/INN); Vosoritide (genetical recombination) (JAN)
      D09365 Palovarotene (JAN/USAN/INN)
      D02114 Hydroxychloroquine sulfate (JAN/USP)
      D00026 L-Cysteine (JP19)
      D01146 Iguratimod (JAN/INN)
      D01392 Mizoribine (JP19/INN)
      D01670 Nafamostat mesylate (USAN); Nafamostat mesilate (JP19)
      D01672 Gabexate mesilate (JP19)
      D01684 Ozagrel sodium (JP19)
      D01688 Epalrestat (JP19/INN)
      D01918 Sivelestat sodium (USAN); Sivelestat sodium hydrate (JP19); Sivelestat sodium for injection (JP19)
      D04285 Concentrated glycerin and fructose
      D08754 L-Arginine and L-arginine hydrochloride
      D08856 Anamorelin hydrochloride (JAN/USAN)
      D09198 Minodronic acid hydrate (JAN)
      D09800 Condoliase (JAN/USAN/INN)
      D09944 Ozoralizumab (USAN); Ozoralizumab (genetical recombination) (JAN)
      D11020 Diclofenac etalhyaluronate sodium (JAN)
      D11523 Enarodustat (JAN)
      D11564 Upacicalcet sodium hydrate (JAN)
      D11873 Rilzabrutinib (JAN/USAN/INN)

4 Agents affecting cellular function
41 Cellular function activating agents
  411 Chlorophyll preparations
    4111 Chlorophylls
    4119 Others
  412 Pigment preparations
    4121 Photopigments
    4129 Others
  419 Miscellaneous
    4191 Adenines
      D00034 Adenine (JAN/USP)
    4199 Others
42 Antineoplastics
  421 Alkylating agents
    4211 Chlorethylamines
      D00287 Cyclophosphamide (USP); Cyclophosphamide hydrate (JP19)
      D00343 Ifosfamide (JAN/USP/INN)
    4212 Ethyleneimines
      D00583 Thiotepa (JAN/USP/INN)
    4213 Sulfonate esters
      D00248 Busulfan (JP19/USP/INN)
    4219 Others
      D00369 Melphalan (JP19/USP/INN)
      D07085 Bendamustine hydrochloride (JAN/USAN)
      D11661 Bendamustine hydrochloride hydrate (JAN)
      D00254 Carmustine (JAN/USP/INN)
      D05932 Streptozocin (JAN/USAN/INN)
      D01059 Nimustine hydrochloride (JAN)
      D01760 Ranimustine (JAN/INN)
      D06067 Temozolomide (JP19/USAN/INN)
      D00288 Dacarbazine (JAN/USP/INN)
      D06397 Estramustine phosphate sodium hydrate (JAN)
  422 Antimetabolites
    4221 Mercaptopurines
      D00161 Mercaptopurine (USP); Mercaptopurine hydrate (JP19)
    4222 Methotrexates
      D00142 Methotrexate (JP19/USP/INN)
    4223 Fluorouracils
      D00584 Fluorouracil (JP19/USP/INN)
      D01223 Capecitabine (JAN/USP/INN)
      D01309 Doxifluridine (JP19/INN)
    4224 Cytosines
      D00168 Cytarabine (JP19/USP/INN)
      D03046 Cytarabine ocfosfate hydrate (JAN)
      D01155 Gemcitabine hydrochloride (JAN/USP)
      D01633 Enocitabine (JAN/INN)
    4229 Others
      D06503 Pemetrexed sodium hydrate (JAN)
      D10596 Pemetrexed sodium hemipentahydrate (JAN)
      D05589 Pralatrexate (JAN/USAN/INN)
      D01907 Fludarabine phosphate (JAN/USP)
      D03546 Clofarabine (JAN/USAN/INN)
      D05134 Nelarabine (JAN/USAN/INN); Nelzarabine (USAN)
      D02131 Tegafur and uracil
      D06399 Tegafur, gimeracil and oteracil potassium
      D00341 Hydroxyurea (USP); Hydroxycarbamide (JAN/INN)
  423 Antibiotics
    4231 Mytomycin C
      D00208 Mitomycin (USP/INN); Mitomycin C (JP19)
    4232 Chromomycin A3
    4233 Actinomycin D
      D00214 Dactinomycin (USP); Actinomycin D (JP19)
    4234 Bleomycins
      D02177 Bleomycin sulfate (JP19/USP)
      D03229 Bleomycin hydrochloride (JP19)
    4235 Anthracycline antibiotics
      D01275 Doxorubicin hydrochloride (JP19/USP)
      D01264 Daunorubicin hydrochloride (JP19/USP)
      D02214 Epirubicin hydrochloride (JP19/USP)
      D01911 Aclarubicin hydrochloride (JP19)
